Transport of inorganic cations/anions and amino acids/oligopeptides (SBML model, repository LucaSforza/sbml2sim) (part 1 of 5)

Organism: Homo sapiens
Publication: PMID 19164095, PMID 16461757, PMID 12734757, PMID 12845533, PMID 12739168, PMID 12759754, PMID 17693766, PMID 18400693, PMID 18195086, PMID 18690016, PMID 16955105, PMID 17581921
Annotated as: Reactome R-HSA-425393, GO:0006811

Teleologically, one might argue that inorganic cation and anion transport would be evolutionarily among the oldest transport functions. Eight families comprise the group that transports exclusively inorganic cations and anions across membranes : SLC4 plays a pivotal role in mediating Na+ - and/or Cl- -dependent transport of basic anions [e.g. HCO3-, (CO3)2-] in various tissues and cell types (in addition to pH regulation, specific members of this family also contribute to vectorial trans-epithelial base transport in several organ systems including the kidney, pancreas, and eye) (Pushkin A and Kurtz I, 2006); SLC8 is a group of Na+/Ca2+ exchangers (SLC8A1 is involved in cardiac contractility) (Quednau BD et al, 2004); SLC24 is a group of Na+/Ca2+ or Na+/K+ exchangers (Altimimi HF and Schnetkamp PP, 2007); SLC9 comprises Na+/H+ exchanger proteins involved in the electroneutral exchange of sodium ion and protons (Orlowski J and Grinstein S, 2004); SLC12 functions as Na+, K+ and Cl- ion electroneutral symporters (Hebert SC et al, 2004); SLC26 is the trans-epithelial multifunctional anion (e.g. sulfate, oxalate, HCO-, Cl-) exchanger family, important in cartilage development, production of thyroid hormone, sound amplification in the cochlea etc (Sindic A et al, 2007; Dorwart MR et al, 2008; Ashmore J, 2008). SLC34 is an important Type II Na+/(HPO4)2- symporter (Forster IC et al, 2006; Virkki LV et al, 2007); SLC20 was originally identified as a viral receptor, and functions as a Type III Na+/(H2PO4)- symporter (Collins JF et al, 2004; Virkki LV et al, 2007). Eight SLC gene families are involved in the transport of amino acids and oligopeptides.

Compartments: plasma membrane GO:0005886; mitochondrial matrix GO:0005759; early endosome membrane GO:0031901; extracellular region GO:0005576; cytosol GO:0005829; Golgi lumen GO:0005796; synaptic vesicle GO:0008021; mitochondrial inner membrane GO:0005743; Golgi membrane GO:0000139; sarcoplasmic reticulum membrane GO:0033017; lysosomal lumen GO:0043202; lysosomal membrane GO:0005765; synaptic vesicle membrane GO:0030672; late endosome lumen GO:0031906; trans-Golgi network membrane GO:0032588; late endosome membrane GO:0031902; early endosome lumen GO:0031905

Species
- SLC7A3 [plasma membrane] [plasma membrane]: symbol species_375779; UniProt Q8WY07 SLC7A3; Reactome R-HSA-375779; Reactome R-MMU-375779; Reactome R-RNO-375779; Reactome R-CFA-375779; Reactome R-BTA-375779; Reactome R-SSC-375779; Reactome R-XTR-375779. Derived from a Reactome EntityWithAccessionedSequence. This is a protein
- AdoHcy [mitochondrial matrix] [mitochondrial matrix]: symbol species_2162252; CHEBI:57856; Reactome R-ALL-2162252. Derived from a Reactome SimpleEntity. This is a small compound
- SLC36A1 [plasma membrane] [plasma membrane]: symbol species_375419; UniProt Q7Z2H8 SLC36A1; Reactome R-HSA-375419; Reactome R-MMU-375419; Reactome R-RNO-375419; Reactome R-CFA-375419; Reactome R-BTA-375419; Reactome R-SSC-375419; Reactome R-XTR-375419. Derived from a Reactome EntityWithAccessionedSequence. This is a protein
- SLC9A6,7 [early endosome membrane] [early endosome membrane]: symbol species_4084678; Reactome R-HSA-4084678; UniProt Q92581 SLC9A6; UniProt Q96T83 SLC9A7; Reactome R-MMU-4084678; Reactome R-RNO-4084678; Reactome R-CFA-4084678; Reactome R-BTA-4084678; Reactome R-SSC-4084678. Derived from a Reactome CandidateSet. A list of entities, one or more of which might perform the given function This CandidateSet contains sequences identified by William Pearson's analysis of Reactome catalyst entities. Catalyst entity sequences were used to identify analagous sequences that shared overall homology and active site homology. Sequences in this Candidate set were identified in an April 24, 2012 analysis. Further candidates were identified by Ralf Stephan in a July 15, 2023 analysis.
- L-Ala [extracellular region] [extracellular region]: symbol species_352036; CHEBI:57972; Reactome R-ALL-352036. Derived from a Reactome SimpleEntity. This is a small compound
- L-Cys [cytosol] [cytosol]: symbol species_111707; CHEBI:35235; Reactome R-ALL-111707. Derived from a Reactome SimpleEntity. This is a small compound
- Ca2+ [Golgi lumen] [Golgi lumen]: symbol species_167012; CHEBI:29108; Reactome R-ALL-167012. Derived from a Reactome SimpleEntity. This is a small compound
- L-Ser [cytosol] [cytosol]: symbol species_200736; CHEBI:33384; Reactome R-ALL-200736. Derived from a Reactome SimpleEntity. This is a small compound
- MAL [cytosol] [cytosol]: symbol species_198498; CHEBI:15589; Reactome R-ALL-198498. Derived from a Reactome SimpleEntity. This is a small compound
- SLC9A1-5 [plasma membrane] [plasma membrane]: symbol species_425963; Reactome R-HSA-425963; UniProt Q9UBY0 SLC9A2; UniProt Q14940 SLC9A5; UniProt P48764 SLC9A3; UniProt P19634 SLC9A1; UniProt Q6AI14 SLC9A4; Reactome R-MMU-425963; Reactome R-RNO-425963. Derived from a Reactome DefinedSet. This is a list of alternative entities, any of which can perform the given function
- Cys [extracellular region] [extracellular region]: symbol species_352016; CHEBI:35235; Reactome R-ALL-352016. Derived from a Reactome SimpleEntity. This is a small compound
- SLC12A3 inhibitors [extracellular region] [extracellular region]: symbol species_9725703; Reactome R-ALL-9725703. Derived from a Reactome CandidateSet. A list of entities, one or more of which might perform the given function
- ligands of SLC6A15 [cytosol] [cytosol]: symbol species_352048; Reactome R-ALL-352048; CHEBI:33384; CHEBI:60039; CHEBI:57926; CHEBI:58375; CHEBI:35235; CHEBI:57427; CHEBI:58048. Derived from a Reactome DefinedSet. This is a list of alternative entities, any of which can perform the given function
- SLC12A3:SLC12A3 inhibitors [plasma membrane] [plasma membrane]: symbol species_9725694; Reactome R-HSA-9725694; UniProt P55017 SLC12A3; Reactome R-MMU-9725694; Reactome R-RNO-9725694; Reactome R-CFA-9725694; Reactome R-BTA-9725694; Reactome R-SSC-9725694; Reactome R-XTR-9725694. Derived from a Reactome Complex. Here is Reactomes nested structure for this complex: (4835, 4838, 7125, P55017, 7289, 7314, 7274, 7122, 4836). Reactome uses a nested structure for complexes, which cannot be fully represented in SBML Level 3 Version 1 core
- CALM1 [cytosol] [cytosol]: symbol species_9016707; UniProt P0DP23 CALM1; Reactome R-HSA-9016707; Reactome R-MMU-9016924; Reactome R-RNO-9016707; Reactome R-CFA-9016707; Reactome R-BTA-9016707; Reactome R-BTA-9016707-2; Reactome R-BTA-9016707-3. Derived from a Reactome EntityWithAccessionedSequence. This is a protein
- SLC8A1,2,3 [plasma membrane] [plasma membrane]: symbol species_425675; Reactome R-HSA-425675; UniProt P57103 SLC8A3; UniProt Q9UPR5 SLC8A2; UniProt P32418 SLC8A1; Reactome R-MMU-425675; Reactome R-RNO-425675; Reactome R-CFA-425675; Reactome R-BTA-425675. Derived from a Reactome DefinedSet. This is a list of alternative entities, any of which can perform the given function
- SLC38A2 [plasma membrane] [plasma membrane]: symbol species_352093; UniProt Q96QD8 SLC38A2; Reactome R-HSA-352093; Reactome R-MMU-352093; Reactome R-RNO-352093; Reactome R-CFA-352093; Reactome R-BTA-352093; Reactome R-SSC-352093; Reactome R-DRE-352093. Derived from a Reactome EntityWithAccessionedSequence. This is a protein
- ligands of SLC7A5 [extracellular region] [extracellular region]: symbol species_352229; Reactome R-ALL-352229; CHEBI:57595; CHEBI:57427; CHEBI:57972; CHEBI:58045; CHEBI:58095; CHEBI:57762; CHEBI:58315. Derived from a Reactome DefinedSet. This is a list of alternative entities, any of which can perform the given function
- Cl- [cytosol] [cytosol]: symbol species_352022; CHEBI:17996; Reactome R-ALL-352022. Derived from a Reactome SimpleEntity. This is a small compound
- SLC7A2-2 [plasma membrane] [plasma membrane]: symbol species_375802; UniProt P52569 SLC7A2; Reactome R-HSA-375802; Reactome R-CFA-375777; Reactome R-SSC-375777; Reactome R-DRE-375777; Reactome R-XTR-375777; Reactome R-GGA-375777; Reactome R-DME-375777. Derived from a Reactome EntityWithAccessionedSequence. This is a protein
- L-Glu,L-Asp,D-Asp [extracellular region] [extracellular region]: symbol species_428027; Reactome R-ALL-428027; CHEBI:29985; CHEBI:29990; CHEBI:29991. Derived from a Reactome DefinedSet. This is a list of alternative entities, any of which can perform the given function
- Ca2+ [extracellular region] [extracellular region]: symbol species_74112; CHEBI:29108; Reactome R-ALL-74112. Derived from a Reactome SimpleEntity. This is a small compound
- SLC6A19 [plasma membrane] [plasma membrane]: symbol species_375483; UniProt Q695T7 SLC6A19; Reactome R-HSA-375483; Reactome R-MMU-375483; Reactome R-RNO-375483; Reactome R-CFA-375483; Reactome R-BTA-375483; Reactome R-SSC-375483; Reactome R-DRE-375483. Derived from a Reactome EntityWithAccessionedSequence. This is a protein
- CySS- [cytosol] [cytosol]: symbol species_379444; CHEBI:16283; Reactome R-ALL-379444. Derived from a Reactome SimpleEntity. This is a small compound
- Inhibitory amino acids [cytosol] [cytosol]: symbol species_428592; Reactome R-ALL-428592; CHEBI:59888; CHEBI:57305. Derived from a Reactome DefinedSet. This is a list of alternative entities, any of which can perform the given function
- L-Gln [cytosol] [cytosol]: symbol species_29472; CHEBI:58359; Reactome R-ALL-29472. Derived from a Reactome SimpleEntity. This is a small compound
- L-Arg [cytosol] [cytosol]: symbol species_29468; CHEBI:32682; Reactome R-ALL-29468. Derived from a Reactome SimpleEntity. This is a small compound
- ligands of SLC7A8 [extracellular region] [extracellular region]: symbol species_352193; Reactome R-ALL-352193; CHEBI:57926; CHEBI:57595; CHEBI:35235; CHEBI:58048; CHEBI:58045; CHEBI:58359; CHEBI:57305. Derived from a Reactome DefinedSet. This is a list of alternative entities, any of which can perform the given function
- ligands of SLC16A10 [extracellular region] [extracellular region]: symbol species_352161; Reactome R-ALL-352161; CHEBI:58095; CHEBI:58315; CHEBI:57912. Derived from a Reactome DefinedSet. This is a list of alternative entities, any of which can perform the given function
- ligands of SLC38A1 [extracellular region] [extracellular region]: symbol species_352123; Reactome R-ALL-352123; CHEBI:33384; CHEBI:58048; CHEBI:57972; CHEBI:58359; CHEBI:57844. Derived from a Reactome DefinedSet. This is a list of alternative entities, any of which can perform the given function
- SLC38A3 [plasma membrane] [plasma membrane]: symbol species_352171; UniProt Q99624 SLC38A3; Reactome R-HSA-352171; Reactome R-MMU-352171; Reactome R-RNO-352171; Reactome R-CFA-352171; Reactome R-BTA-352171; Reactome R-SSC-352171; Reactome R-XTR-352171. Derived from a Reactome EntityWithAccessionedSequence. This is a protein
- SLC7A5:SLC3A2 [plasma membrane] [plasma membrane]: symbol species_352221; Reactome R-HSA-352221; UniProt P08195 SLC3A2; UniProt Q01650 SLC7A5; Reactome R-MMU-352221; Reactome R-RNO-352221; Reactome R-CFA-352221; Reactome R-BTA-352221; Reactome R-SSC-352221. Derived from a Reactome Complex. Here is Reactomes nested structure for this complex: (P08195, Q01650). Reactome uses a nested structure for complexes, which cannot be fully represented in SBML Level 3 Version 1 core
- Na+ [cytosol] [cytosol]: symbol species_83910; CHEBI:29101; Reactome R-ALL-83910. Derived from a Reactome SimpleEntity. This is a small compound
- HCO3- [extracellular region] [extracellular region]: symbol species_425425; CHEBI:17544; Reactome R-ALL-425425. Derived from a Reactome SimpleEntity. This is a small compound
- H+ [synaptic vesicle] [synaptic vesicle]: symbol species_428548; CHEBI:15378; Reactome R-ALL-428548. Derived from a Reactome SimpleEntity. This is a small compound
- SLC6A12 [plasma membrane] [plasma membrane]: symbol species_351969; UniProt P48065 SLC6A12; Reactome R-HSA-351969; Reactome R-MMU-351969; Reactome R-RNO-351969; Reactome R-CFA-351969; Reactome R-BTA-351969; Reactome R-SSC-351969; Reactome R-DRE-351969. Derived from a Reactome EntityWithAccessionedSequence. This is a protein
- alanine, serine, threonine, or cysteine [extracellular region] [extracellular region]: symbol species_352359; Reactome R-ALL-352359; CHEBI:33384; CHEBI:57926; CHEBI:35235; CHEBI:57972. Derived from a Reactome DefinedSet. This is a list of alternative entities, any of which can perform the given function
- ligands of SLC6A6 [cytosol] [cytosol]: symbol species_352019; Reactome R-ALL-352019; CHEBI:507393; CHEBI:57966. Derived from a Reactome DefinedSet. This is a list of alternative entities, any of which can perform the given function
- SLC4A1,2,3 [plasma membrane] [plasma membrane]: symbol species_425408; Reactome R-HSA-425408; UniProt P04920 SLC4A2; UniProt P48751 SLC4A3; UniProt P02730 SLC4A1; Reactome R-MMU-425408; Reactome R-RNO-425408; Reactome R-CFA-425408; Reactome R-BTA-425408. Derived from a Reactome DefinedSet. This is a list of alternative entities, any of which can perform the given function
- Pi [cytosol] [cytosol]: symbol species_29372; CHEBI:43474; Reactome R-ALL-29372. Derived from a Reactome SimpleEntity. This is a small compound
- SLC43A2 [plasma membrane] [plasma membrane]: symbol species_352109; UniProt Q8N370 SLC43A2; Reactome R-HSA-352109; Reactome R-MMU-352109; Reactome R-RNO-352109; Reactome R-CFA-352109; Reactome R-BTA-352109; Reactome R-SSC-352109; Reactome R-XTR-352109. Derived from a Reactome EntityWithAccessionedSequence. This is a protein
- ligands of SLC38A5 [cytosol] [cytosol]: symbol species_352175; Reactome R-ALL-352175; CHEBI:33384; CHEBI:57595; CHEBI:58048; CHEBI:57972; CHEBI:58359; CHEBI:57305. Derived from a Reactome DefinedSet. This is a list of alternative entities, any of which can perform the given function
- Type III Na+/Pi cotransporters [plasma membrane] [plasma membrane]: symbol species_427584; Reactome R-HSA-427584; UniProt Q08357 SLC20A2; UniProt Q8WUM9 SLC20A1; Reactome R-MMU-427584; Reactome R-RNO-427584; Reactome R-CFA-427584; Reactome R-BTA-427584; Reactome R-SSC-427584. Derived from a Reactome DefinedSet. This is a list of alternative entities, any of which can perform the given function
- ligands of SLC7A10 [cytosol] [cytosol]: symbol species_376196; Reactome R-ALL-376196; CHEBI:33384; CHEBI:57926; CHEBI:35235; CHEBI:57972; CHEBI:15570; CHEBI:57305; CHEBI:35247. Derived from a Reactome DefinedSet. This is a list of alternative entities, any of which can perform the given function
- ligands of SLC38A4 [cytosol] [cytosol]: symbol species_352135; Reactome R-ALL-352135; CHEBI:32551; CHEBI:32682. Derived from a Reactome DefinedSet. This is a list of alternative entities, any of which can perform the given function
- Gly [extracellular region] [extracellular region]: symbol species_266029; CHEBI:57305; Reactome R-ALL-266029. Derived from a Reactome SimpleEntity. This is a small compound
- K+ [cytosol] [cytosol]: symbol species_29804; CHEBI:29103; Reactome R-ALL-29804. Derived from a Reactome SimpleEntity. This is a small compound
- L-Arg, L-Lys, L-Orn [extracellular region] [extracellular region]: symbol species_375765; Reactome R-ALL-375765; CHEBI:46911; CHEBI:32551; CHEBI:32682. Derived from a Reactome CandidateSet. A list of entities, one or more of which might perform the given function
- ligands of SLC38A4 [extracellular region] [extracellular region]: symbol species_352128; Reactome R-ALL-352128; CHEBI:32551; CHEBI:32682. Derived from a Reactome DefinedSet. This is a list of alternative entities, any of which can perform the given function
- SLC25A18,A22 [mitochondrial inner membrane] [mitochondrial inner membrane]: symbol species_8875842; Reactome R-HSA-8875842; UniProt Q9H936 SLC25A22; UniProt Q9H1K4 SLC25A18; Reactome R-MMU-8875842; Reactome R-RNO-8875842; Reactome R-CFA-8875842; Reactome R-BTA-5216091; Reactome R-SSC-5216091. Derived from a Reactome DefinedSet. This is a list of alternative entities, any of which can perform the given function
- I- [extracellular region] [extracellular region]: symbol species_209818; CHEBI:16382; Reactome R-ALL-209818. Derived from a Reactome SimpleEntity. This is a small compound
- SLC9A7/8 [Golgi membrane] [Golgi membrane]: symbol species_426005; Reactome R-HSA-426005; UniProt Q96T83 SLC9A7; UniProt Q9Y2E8 SLC9A8; Reactome R-MMU-426005; Reactome R-RNO-426005; Reactome R-CFA-426005; Reactome R-BTA-426005; Reactome R-SSC-426005. Derived from a Reactome DefinedSet. This is a list of alternative entities, any of which can perform the given function
- SLC24A6 [plasma membrane] [plasma membrane]: symbol species_425655; UniProt Q6J4K2 SLC8B1; Reactome R-HSA-425655; Reactome R-MMU-425655; Reactome R-RNO-425655; Reactome R-CFA-425655; Reactome R-BTA-425655; Reactome R-SSC-425655; Reactome R-DME-425655. Derived from a Reactome EntityWithAccessionedSequence. This is a protein
- SLC26A3,6 [plasma membrane] [plasma membrane]: symbol species_427587; Reactome R-HSA-427587; UniProt Q9BXS9 SLC26A6; UniProt P40879 SLC26A3; Reactome R-MMU-427587; Reactome R-RNO-427587; Reactome R-CFA-427587; Reactome R-BTA-427587; Reactome R-SSC-427587. Derived from a Reactome DefinedSet. This is a list of alternative entities, any of which can perform the given function
- neutral amino acids [cytosol] [cytosol]: symbol species_375481; Reactome R-ALL-375481; CHEBI:33384; CHEBI:35235; CHEBI:57427; CHEBI:58045; CHEBI:57972; CHEBI:58095; CHEBI:57762. Derived from a Reactome DefinedSet. This is a list of alternative entities, any of which can perform the given function
- SLC26A4 [plasma membrane] [plasma membrane]: symbol species_425403; UniProt O43511 SLC26A4; Reactome R-HSA-425403; Reactome R-MMU-425403; Reactome R-RNO-425403; Reactome R-CFA-425403; Reactome R-BTA-425403; Reactome R-SSC-425403; Reactome R-XTR-425403. Derived from a Reactome EntityWithAccessionedSequence. This is a protein
- SLC7A7:SLC3A2 heterodimer [plasma membrane] [plasma membrane]: symbol species_379424; Reactome R-HSA-379424; UniProt Q9UM01 SLC7A7; UniProt P08195 SLC3A2; Reactome R-MMU-379424; Reactome R-RNO-379424; Reactome R-BTA-379424; Reactome R-SSC-379424; Reactome R-DRE-379424. Derived from a Reactome Complex. Here is Reactomes nested structure for this complex: (Q9UM01, P08195). Reactome uses a nested structure for complexes, which cannot be fully represented in SBML Level 3 Version 1 core
- L-Leu [cytosol] [cytosol]: symbol species_29588; CHEBI:57427; Reactome R-ALL-29588. Derived from a Reactome SimpleEntity. This is a small compound
- L-Glu [synaptic vesicle] [synaptic vesicle]: symbol species_428614; CHEBI:29985; Reactome R-ALL-428614. Derived from a Reactome SimpleEntity. This is a small compound
- SLC7A2-1 [plasma membrane] [plasma membrane]: symbol species_375777; UniProt P52569 SLC7A2; Reactome R-HSA-375777; Reactome R-CFA-375777; Reactome R-SSC-375777; Reactome R-DRE-375777; Reactome R-XTR-375777; Reactome R-GGA-375777; Reactome R-DME-375777. Derived from a Reactome EntityWithAccessionedSequence. This is a protein
- SRI [sarcoplasmic reticulum membrane] [sarcoplasmic reticulum membrane]: symbol species_5490313; UniProt P30626 SRI; Reactome R-HSA-5490313; Reactome R-MMU-5490313; Reactome R-RNO-5490313; Reactome R-CFA-5490313; Reactome R-BTA-5490313; Reactome R-SSC-5490313; Reactome R-XTR-5490313. Derived from a Reactome EntityWithAccessionedSequence. This is a protein
- neutral amino acids [extracellular region] [extracellular region]: symbol species_375458; Reactome R-ALL-375458; CHEBI:33384; CHEBI:35235; CHEBI:57427; CHEBI:58045; CHEBI:57972; CHEBI:58095; CHEBI:57762. Derived from a Reactome DefinedSet. This is a list of alternative entities, any of which can perform the given function
- SLC25A11 homodimer [mitochondrial inner membrane] [mitochondrial inner membrane]: symbol species_376856; Reactome R-HSA-376856; UniProt Q02978 SLC25A11; Reactome R-MMU-376856; Reactome R-RNO-376856; Reactome R-CFA-376856; Reactome R-BTA-376856; Reactome R-SSC-376856; Reactome R-DRE-376856. Derived from a Reactome Complex. Here is Reactomes nested structure for this complex: (2xQ02978). Reactome uses a nested structure for complexes, which cannot be fully represented in SBML Level 3 Version 1 core
- L-Glu,L-Asp,D-Asp [cytosol] [cytosol]: symbol species_427997; Reactome R-ALL-427997; CHEBI:29985; CHEBI:29990; CHEBI:29991. Derived from a Reactome DefinedSet. This is a list of alternative entities, any of which can perform the given function
- SLC26A11 [plasma membrane] [plasma membrane]: symbol species_5216100; UniProt Q86WA9 SLC26A11; Reactome R-HSA-5216100; Reactome R-MMU-5216100; Reactome R-RNO-5216100; Reactome R-CFA-5216100; Reactome R-BTA-5216100; Reactome R-SSC-5216100; Reactome R-DRE-5216100. Derived from a Reactome EntityWithAccessionedSequence. This is a protein
- Neu5Ac [lysosomal lumen] [lysosomal lumen]: symbol species_428639; CHEBI:35418; Reactome R-ALL-428639. Derived from a Reactome SimpleEntity. This is a small compound
- SLC26 chloride transporters [plasma membrane] [plasma membrane]: symbol species_429630; Reactome R-HSA-429630; UniProt Q7LBE3 SLC26A9; UniProt Q8TE54 SLC26A7; Reactome R-MMU-429630; Reactome R-RNO-429630; Reactome R-CFA-429630; Reactome R-BTA-429630; Reactome R-SSC-429630. Derived from a Reactome DefinedSet. This is a list of alternative entities, any of which can perform the given function
- Histidine/di-peptides [lysosomal lumen] [lysosomal lumen]: symbol species_427984; Reactome R-ALL-427984; CHEBI:57595; CHEBI:90799. Derived from a Reactome DefinedSet. This is a list of alternative entities, any of which can perform the given function
- ligands of SLC38A5 [extracellular region] [extracellular region]: symbol species_352178; Reactome R-ALL-352178; CHEBI:33384; CHEBI:57595; CHEBI:58048; CHEBI:57972; CHEBI:58359; CHEBI:57305. Derived from a Reactome DefinedSet. This is a list of alternative entities, any of which can perform the given function
- Neu5Ac [cytosol] [cytosol]: symbol species_428633; CHEBI:35418; Reactome R-ALL-428633. Derived from a Reactome SimpleEntity. This is a small compound
- PEP [mitochondrial matrix] [mitochondrial matrix]: symbol species_372364; CHEBI:58702; Reactome R-ALL-372364. Derived from a Reactome SimpleEntity. This is a small compound
- L-Ala [cytosol] [cytosol]: symbol species_29432; CHEBI:57972; Reactome R-ALL-29432. Derived from a Reactome SimpleEntity. This is a small compound
- SLC6A20 [plasma membrane] [plasma membrane]: symbol species_352058; UniProt Q9NP91 SLC6A20; Reactome R-HSA-352058; Reactome R-MMU-352058; Reactome R-RNO-352058; Reactome R-CFA-352058; Reactome R-BTA-352058; Reactome R-SSC-352058; Reactome R-XTR-352058. Derived from a Reactome EntityWithAccessionedSequence. This is a protein
- ligands of SLC38A3 [cytosol] [cytosol]: symbol species_352169; Reactome R-ALL-352169; CHEBI:57595; CHEBI:58048; CHEBI:57972; CHEBI:58359. Derived from a Reactome DefinedSet. This is a list of alternative entities, any of which can perform the given function
- monocarboxylates transported by SLC5A8 [cytosol] [cytosol]: symbol species_429748; Reactome R-ALL-429748; CHEBI:32544; CHEBI:16651; CHEBI:30768; CHEBI:15366; CHEBI:15361; CHEBI:17968. Derived from a Reactome DefinedSet. This is a list of alternative entities, any of which can perform the given function
- SLC7A11:SLC3A2 heterodimer [plasma membrane] [plasma membrane]: symbol species_378505; Reactome R-HSA-378505; UniProt Q9UPY5 SLC7A11; UniProt P08195 SLC3A2; Reactome R-MMU-378505; Reactome R-RNO-378505; Reactome R-CFA-378505; Reactome R-BTA-378505; Reactome R-SSC-378505. Derived from a Reactome Complex. Here is Reactomes nested structure for this complex: (Q9UPY5, P08195). Reactome uses a nested structure for complexes, which cannot be fully represented in SBML Level 3 Version 1 core
- SO4(2-) [cytosol] [cytosol]: symbol species_174375; CHEBI:16189; Reactome R-ALL-174375. Derived from a Reactome SimpleEntity. This is a small compound
- ligands of SLC6A12 (BGT-1) [cytosol] [cytosol]: symbol species_351982; Reactome R-ALL-351982; CHEBI:57966; CHEBI:59888; CHEBI:48950; CHEBI:17750. Derived from a Reactome DefinedSet. This is a list of alternative entities, any of which can perform the given function
- Di-peptides/tri-peptides [extracellular region] [extracellular region]: symbol species_428037; Reactome R-ALL-428037; CHEBI:47923; CHEBI:90799. Derived from a Reactome DefinedSet. This is a list of alternative entities, any of which can perform the given function
- Ca2+ [cytosol] [cytosol]: symbol species_74016; CHEBI:29108; Reactome R-ALL-74016. Derived from a Reactome SimpleEntity. This is a small compound
- Pi [extracellular region] [extracellular region]: symbol species_109277; CHEBI:43474; Reactome R-ALL-109277. Derived from a Reactome SimpleEntity. This is a small compound
- SLC24A1-4 [plasma membrane] [plasma membrane]: symbol species_425657; Reactome R-HSA-425657; UniProt O60721 SLC24A1; UniProt Q9HC58 SLC24A3; UniProt Q8NFF2 SLC24A4; UniProt Q9UI40 SLC24A2; Reactome R-MMU-425657; Reactome R-RNO-425657; Reactome R-CFA-425657. Derived from a Reactome DefinedSet. This is a list of alternative entities, any of which can perform the given function
- ligands of SLC38A2 [cytosol] [cytosol]: symbol species_352088; Reactome R-ALL-352088; CHEBI:33384; CHEBI:60039; CHEBI:57926; CHEBI:57427; CHEBI:58048; CHEBI:57972; CHEBI:58359. Derived from a Reactome DefinedSet. This is a list of alternative entities, any of which can perform the given function
- PHT cotransporters [lysosomal membrane] [lysosomal membrane]: symbol species_428024; Reactome R-HSA-428024; UniProt Q8IY34 SLC15A3; UniProt Q8N697 SLC15A4; Reactome R-MMU-428024; Reactome R-RNO-428024; Reactome R-CFA-428039; Reactome R-BTA-428024; Reactome R-SSC-428024. Derived from a Reactome DefinedSet. This is a list of alternative entities, any of which can perform the given function
- SLC16A10 [plasma membrane] [plasma membrane]: symbol species_352147; UniProt Q8TF71 SLC16A10; Reactome R-HSA-352147; Reactome R-MMU-352147; Reactome R-RNO-352147; Reactome R-CFA-352147; Reactome R-BTA-352147; Reactome R-SSC-352147; Reactome R-DRE-352147. Derived from a Reactome EntityWithAccessionedSequence. This is a protein